cobaltiprotoporphyrin
Sus scrofa, Comparative Toxicogenomics Database, MeSH C007095

Cobaltiprotoporphyrin results in increased expression of protein:
- HMOX1 (PMID 16371440)

Interactions in context:
- cobaltiprotoporphyrin inhibits the reaction [TNF protein results in increased activity of CASP3 protein] (PMID 18819247)
- [cobaltiprotoporphyrin inhibits the reaction [TNF protein results in increased activity of CASP3 protein]] which results in decreased cleavage of PARP1 protein (PMID 18819247)
- [cobaltiprotoporphyrin results in increased expression of HMOX1 protein] inhibits the reaction [Excitatory Amino Acid Agents results in increased activity of CASP3 protein] (PMID 16371440)
- tin protoporphyrin IX inhibits the reaction [[cobaltiprotoporphyrin results in increased expression of HMOX1 protein] inhibits the reaction [Excitatory Amino Acid Agents results in increased activity of CASP3 protein]] (PMID 16371440)
- cobaltiprotoporphyrin inhibits the reaction [TNF protein results in increased activity of CASP7 protein] (PMID 18819247)
- [cobaltiprotoporphyrin inhibits the reaction [TNF protein results in increased activity of CASP7 protein]] which results in decreased cleavage of PARP1 protein (PMID 18819247)
- cobaltiprotoporphyrin inhibits the reaction [TNF protein results in increased expression of CCL2 protein] (PMID 20580034)
